A compound

Properties:
- Formula: C12H7Cl3O
- Exact mass: 271.9562
- Mol weight: 273.5424

This compound is 4,3',5'-Trichloro-4'-biphenol.
KEGG compound C14737
Also called: 3,4',5-Trichloro-4-biphenylol

Cross-references:
- CAS: 4400-06-0
- PubChem: 17395735
- ChEBI: 34362
- NIKKAJI: J146.425F
